MNXR133281: glutamate--cysteine ligase

Reaction: L-gamma-Glutamyl-L-serine + ADP + phosphate = ATP + L-serine + L-glutamate
Not balanced or not checked.
Compounds:
- L-gamma-Glutamyl-L-serine (MNXM168123; sabiorkM:21284), C8H15N3O5, charge 0, SMILES N=C(O)CCC(N)C(O)=NC(CO)C(=O)O
- ADP (MNXM40333; chebi:456216), C10H12N5O10P2, charge -3, SMILES NC1=NC=NC2=C1N=CN2[C@@H]1O[C@H](COP(=O)([O-])OP(=O)([O-])[O-])[C@@H](O)[C@H]1O
- phosphate (MNXM9; chebi:43474), HO4P, charge -2, SMILES [H]OP(=O)([O-])[O-]
- ATP (MNXM3; chebi:30616), C10H12N5O13P3, charge -4, SMILES NC1=NC=NC2=C1N=CN2[C@@H]1O[C@H](COP(=O)([O-])OP(=O)([O-])OP(=O)([O-])[O-])[C@@H](O)[C@H]1O
- L-serine (MNXM737787; chebi:33384), C3H7NO3, charge 0, SMILES [NH3+][C@@H](CO)C(=O)[O-]
- L-glutamate (MNXM741173; chebi:29985), C5H8NO4, charge -1, SMILES [NH3+][C@@H](CCC(=O)[O-])C(=O)[O-]
EC numbers: 6.3.2.2 (glutamate--cysteine ligase)

The same reaction in each source database:
- SABIO-RK 7207: ATP + L-Glutamate + L-Serine = ADP + Phosphate + L-gamma-Glutamyl-L-serine
